Reaction: diphosphate (MNXM11) + 5 H(+) (MNXM1) + 6-thio-IMP (MNXM3196) = 6-Mercaptopurine ribonucleoside triphosphate (MNXM6129) + H2O (WATER)
Mass and charge balanced.
Compounds:
- diphosphate (MNXM11; chebi:33019), HO7P2, charge -3, SMILES [H]OP(=O)([O-])OP(=O)([O-])[O-]
- H(+) (MNXM1; mnx:PROTON), H, charge 1, SMILES [H+]
- 6-thio-IMP (MNXM3196; chebi:145875), C10H11N4O7PS, charge -2, SMILES O=P([O-])([O-])OC[C@H]1O[C@@H](N2C=NC3=C2N=CNC3=S)[C@H](O)[C@@H]1O
- 6-Mercaptopurine ribonucleoside triphosphate (MNXM6129; chebi:80611), C10H15N4O13P3S, charge 0, SMILES O=P(O)(O)OP(=O)(O)OP(=O)(O)OC[C@H]1O[C@@H](N2C=NC3=C2N=CN=C3S)[C@H](O)[C@@H]1O
- H2O (WATER; mnx:WATER), H2O, charge 0, SMILES [H]O[H]

The same reaction in each source database:
- KEGG: 6-Mercaptopurine ribonucleoside triphosphate + H2O <=> 6-Thioinosine-5'-monophosphate + Diphosphate
- ModelSEED: H2O + 6-Thioinosine-5'-triphosphate = PPi + H+ + 6-Thioinosine 5'-monophosphate

Names: inosine triphosphate pyrophosphatase; R08243; XTP/dITP diphosphatase
EC numbers: 3.6.1.19 (Transferred entry: 3.6.1.9); 3.6.1.66 (XTP/dITP diphosphatase)
Source identifiers: KEGG R08243, ModelSEED rxn11771
MetaNetX MNXR111800
